Relations of Homo sapiens ATP6V1G3 in Comparative Toxicogenomics Database, through Pathway Commons
Gene-to-gene relations here were derived automatically, often by joining two papers through a shared chemical. They need not mean that one gene acts on the other.

ATP6V1G3 is affected by CGP 52608 [PMID 28238834]; aflatoxin B1 [PMID 27153756]; benzo[a]pyrene [PMID 22316170]; bisphenol A [PMID 31601247].
ATP6V1G3 is in a complex with RORA.